# lims1 adhesion
Organism: Homo sapiens
Source: OmniPath, functional category of intercellular communication
Parent category: intracellular intercellular related

Members (1):
LIMS1